fusarielin H biosynthetic gene cluster (FunBGCs FBGC00269)

Organism: Fusarium graminearum PH-1
Core enzymes: HR-PKS

Genes, in cluster order
- FSL7 (FGRAMPH1_01T08153; CEF75880.1; 496 aa, +): transcription factor FSL7
- FSL6 (FGRAMPH1_01T08155; CEF75881.1; 1094 aa, +): NRPS-like carboxylic acid reductase FSL6
- FSL5 (FGRAMPH1_01T08157; CEF75882.1; 359 aa, -): trans-acting enoylreductase FSL5
- FSL4 (FGRAMPH1_01T08159; CEF75883.1; 557 aa, +): cytochrome P450 monooxygenase FSL4
- FSL3 (FGRAMPH1_01T08161; CEF75884.1; 434 aa, +): putative isomerase FSL3
- FSL2 (FGRAMPH1_01T08163; CEF75885.1; 248 aa, -): thioesterase FSL2
- FSL1 (FGRAMPH1_01T08165; CEF75886.1; 2642 aa, +): polyketide synthase FSL1

References: PMID 27983606, doi:10.3390/molecules21121710